Pathway: selenocysteinyl-tRNA(Sec) biosynthesis
Organism: Serratia proteamaculans (strain 568)

Class: Aminoacyl-tRNA biosynthesis

Sub-pathway: L-seryl-tRNA(Sec) from L-serine and tRNA(Sec)
Step 1 of 1: Serine--tRNA ligase, gene serS (Spro_1686), UniProt A8GCF0, EC 6.1.1.11
  tRNA(Ser) + L-serine + ATP = L-seryl-tRNA(Ser) + AMP + diphosphate + H(+) [RHEA:12292]
  tRNA(Sec) + L-serine + ATP = L-seryl-tRNA(Sec) + AMP + diphosphate + H(+) [RHEA:42580]
  Location: Cytoplasm
  Function: Catalyzes the attachment of serine to tRNA(Ser). Is also able to aminoacylate tRNA(Sec) with serine, to form the misacylated tRNA L-seryl-tRNA(Sec), which will be further converted into selenocysteinyl-tRNA(Sec).
  Evidence for the pathway: by sequence model

Sub-pathway: selenocysteinyl-tRNA(Sec) from L-seryl-tRNA(Sec) (bacterial route)
Step 1 of 1: L-seryl-tRNA(Sec) selenium transferase, gene selA (Spro_0090), UniProt A8G7W0, EC 2.9.1.1
  L-seryl-tRNA(Sec) + selenophosphate + H(+) = L-selenocysteinyl-tRNA(Sec) + phosphate [RHEA:22728]
  Cofactors: pyridoxal 5'-phosphate
  Location: Cytoplasm
  Evidence for the pathway: by sequence model
